Regulator: C5AR1
Type: protein
Organism: Homo sapiens
Identifier: P21730
Protein name: C5a anaphylatoxin chemotactic receptor 1

Targets:
C5AR1 increases the expression of CR1 (indirect). PMID 1847994
C5AR1 up-regulates Chemotaxis (phenotype) (indirect). PMID 9108406
C5AR1 increases the expression of ITGAM (indirect). PMID 1847994
C5AR1 up-regulates Inflammation (phenotype) (indirect). PMID 1847994
C5AR1 increases the expression of superoxide (small molecule) (indirect). PMID 1847994
C5AR1 represses the expression of SELL (indirect). PMID 1847994
C5AR1 up-regulates the activity of GNA15 by binding. PMID 35302493
C5AR1 up-regulates the activity of GNAI1 by binding. PMID 35302493
C5AR1 up-regulates the activity of GNAI2 by binding. PMID 35302493
C5AR1 up-regulates the activity of GNAO1 by binding. PMID 35302493
C5AR1 up-regulates the activity of GNAZ by binding. PMID 35302493